MNXR155946: Demand for 1-Phosphatidyl-1D-Myo-Inositol 3, 5-Bisphosphate

Reaction: Phosphatidylinositol-3,5-bisphosphate (Homo sapiens) [side 1] = Phosphatidylinositol-3,5-bisphosphate (Homo sapiens) [side 2]
Mass and charge balanced. Transport between compartments.
Compounds:
- Phosphatidylinositol-3,5-bisphosphate (Homo sapiens) (MNXM1104211; biggM:pail35p_hs), C11H14O19P3*2, charge -5, SMILES [*]C(=O)OC[C@H](COP(=O)([O-])O[C@@H]1[C@H](O)[C@H](OP(=O)([O-])[O-])[C@@H](O)[C@H](OP(=O)([O-])[O-])[C@H]1O)OC([*])=O

The same reaction in each source database:
- BiGG DM_pail35p_hs_n (Demand for 1-Phosphatidyl-1D-Myo-Inositol 3, 5-Bisphosphate): Phosphatidylinositol-3,5-bisphosphate (Homo sapiens) [model boundary] = Phosphatidylinositol-3,5-bisphosphate (Homo sapiens) [nucleus]
